secretory carrier-associated membrane protein
KEGG ortholog K19995
Symbol: SCAMP

## Functional classification
  KEGG Orthology (KO) > Brite Hierarchies > Protein families: genetic information processing > Membrane trafficking
  Membrane trafficking > Exocytosis > Others > Others

## Genes in model organisms
  Homo sapiens (human): SCAMP2, SCAMP3, SCAMP4, SCAMP5, SCAMP1
  Mus musculus (house mouse): Scamp1, Scamp2, Scamp3, Scamp4, Scamp5
  Drosophila melanogaster (fruit fly): Scamp
  Caenorhabditis elegans (nematode): scm-1
  Arabidopsis thaliana (thale cress): SCAMP4, SCAMP2, SCAMP5, SC3, SCAMP3
  Rattus norvegicus (rat): Scamp1, Scamp2, Scamp3, Scamp4, Scamp5
  Danio rerio (zebrafish): scamp5b, scamp5a, scamp2l, scamp1, scamp2, scamp3, scamp4
  Oryza sativa japonica (Japanese rice): 107277085, 107278716, RiSC, OsJ_11549, OsJ_16007, OsJ_19111, SCAMP1, P0459B01.9

## References
  Fernandez-Chacon R et al. Analysis of SCAMP1 function in secretory vesicle exocytosis by means of gene targeting in mice. J Biol Chem 274:32551-4 (1999) doi:10.1074/jbc.274.46.32551
